Coordinated action of glial and neuronal purinergic receptors and purines in the CNS
Neuronal and glial purinergic receptors functions in neuron development and brain disease. Ana del Puerto, et al. Front Cell Neurosci. 2013;7:197. PMC3808753, FIGURE 1

The coordinated action of glial and neuronal purinergic receptors and purines in the CNS. Pre-synaptic terminals exocytotically release both glutamate (GLUT) and ATP as co-transmitters. Extracellular ATP is broken down by ectonucleotidases to ADP and adenosine (ADO), with ATP and ADP acting post-synaptically on P2X and P2Y receptors subtypes, while glutamate acts post-synaptically on α-amino-3-hydroxy-5-methyl-4-isoxazole propionic acid receptors (AMPARs) and/or N-methyl-D-aspartate receptors (NMDARs). Conversely, the ATP released and its breakdown products, ADP and adenosine (ADO), also act pre-synaptically to modulate neurotransmitter release through the activation of P2X, P2Y, and P1 (A3) receptors. Resting microglia express the P2X4 and P2X7 receptors that are involved in neuropathic pain. ATP promotes IL-1β release through P2X7 receptors and it leads to the release of brain-derived neurotrophic factor (BDNF) through the activation of P2X4 receptors that acts on TrkB receptors expressed by neurons in the pain pathway. P2X7 and P2Y1 receptors mediate the migration of resting microglia after injury, whereas the P2Y6 receptors expressed on the activated microglia mediate phagocytosis at the site of damage. ATP is also released from astrocytes, together with glutamate and GABA, modulating neuronal activity. Leukaemia inhibiting factor (LIF) is released by astrocytes in response to ATP and it promotes myelination by oligodendrocytes through P2Y1 receptors. The P2X7 receptors on oligodendrocytes mediate apoptosis while ADO protects them through the P1 receptor (adapted from).

Candidate Homo sapiens genes, from OCR of the figure and alias matching: ADO, LIF, BDNF
